Phloroglucinol
Mus musculus, Comparative Toxicogenomics Database, MeSH D010696

Phloroglucinol results in increased expression of protein:
- Gclc (PMID 20188716)
